General transcription factor IIF complex subunits
Organism: Homo sapiens
Source: HGNC, mainclass

Members (2):
- GTF2F1, GTF2F2